Automatic matches of the figure's words to Homo sapiens gene names (unchecked): CREB5, CREB3L4, CREB3L2, ATF1, CREB3L1, CREB3L3, ATF2, CREM, CREB3, CREB1

Caption: Proposed model of PBP2 inactivation-mediated L1 and L2 expression in S. maltophilia. Inactivation of mrdA results in the accumulation of GlcNAc-anhMurNAc tetrapeptide (M4N) in the periplasm. M4N is transported from the periplasm into the cytosol by the AmpN/AmpG permease system. The imported M4N is hydrolyzed into GlcNAc-anhMurNAC and free tetrapeptide by AmpDI, and the resulting products are further recycled into UDP-MurNAc pentapeptide, which is introduced into the PG monomer biosynthetic pathway. Once the AmpDI activity is saturated, surplus M4N is processed by NagZ, generating the AL, anhMurNAc tetrapeptide. The AL binds to the transcriptional regulator AmpR and converts AmpR into an activator for L1 and L2 expression.
Paper: Impacts of Penicillin Binding Protein 2 Inactivation on β-Lactamase Expression and Muropeptide Profile in Stenotrophomonas maltophilia. Yi-Wei Huang, et al. mSystems. 2017 Jul-Aug;2(4):e00077-17. PMC5574705, F7
Pathway figure: PBP2 inactivation-mediated L1 and L2 expression in S. maltophilia
